ALPK1 (Homo sapiens): relations recorded in PhosphoSitePlus

ALPK1 changes the state of TIFA [PMID 15492226, 22566686, 26068852, 26389808, 27965388, 28069801 and 9 more].
ALPK1 controls phosphorylation of TIFA [PMID 26389808, 27965388, 28069801, 28514661, 28877472, 29581234 and 3 more].